A drug

Properties:
Formula: C22H26N2O4S
Exact mass: 414.1613
Mol weight: 414.52

Efficacy:
Antiarrhythmic, Antihypertensive, Vasodilator (coronary), Calcium channel blocker

Targets:
CACNA1-L

Pathways of the targets:
cAMP signaling pathway (hsa04024)
Cardiac muscle contraction (hsa04260)
Adrenergic signaling in cardiomyocytes (hsa04261)
Vascular smooth muscle contraction (hsa04270)

Metabolism:
Enzyme: CYP3A4

Class:
Cardiovascular agent
DG01575  Calcium channel blocker
DG01496  Calcium channel L type blocker
DG01653  Antiarrhythmics
DG03231  Antihypertensive
Metabolizing enzyme substrate
DG01633  CYP3A/CYP3A4 substrate
DG02913  CYP3A4 substrate

The drug described above: Diltiazem (INN)
KEGG drug D07845
Also called: Surazem (TN)

Classification:
Anatomical Therapeutic Chemical (ATC) classification > C CARDIOVASCULAR SYSTEM > C05 VASOPROTECTIVES > C05A AGENTS FOR TREATMENT OF HEMORRHOIDS AND ANAL FISSURES FOR TOPICAL USE > C05AE Muscle relaxants > C05AE03 Diltiazem
Anatomical Therapeutic Chemical (ATC) classification > C CARDIOVASCULAR SYSTEM > C08 CALCIUM CHANNEL BLOCKERS > C08D SELECTIVE CALCIUM CHANNEL BLOCKERS WITH DIRECT CARDIAC EFFECTS > C08DB Benzothiazepine derivatives > C08DB01 Diltiazem
Drug groups > Cardiovascular agent > DG01575  Calcium channel blocker > DG01496  Calcium channel L type blocker > DG00331  Diltiazem
Drug groups > Cardiovascular agent > DG01653  Antiarrhythmics > DG00331  Diltiazem
Drug groups > Cardiovascular agent > DG03231  Antihypertensive > DG00331  Diltiazem
Drug groups > Metabolizing enzyme substrate > DG01633  CYP3A/CYP3A4 substrate > DG02913  CYP3A4 substrate > DG00331  Diltiazem
Target-based classification of drugs > Ion channels > Voltage-gated ion channels > Calcium channels > CACNA1-L
Drug metabolizing enzymes and transporters [br08309.html] > Drug metabolizing enzymes

Comment:
Benzothiazepine derivative
Same as: C06958
ATC code: C05AE03 C08DB01
Chemical structure group: DG00331
Product (DG00331): D00616<JP/US>

Cross-references:
CAS: 42399-41-7
PubChem: 96024542
PDB-CCD: C9F[PDBj]
LigandBox: D07845
NIKKAJI: J16.566B
